Organism: Prochlorococcus marinus (strain MIT 9301)

Sub-pathway: L-glutamate 5-semialdehyde from L-glutamate
Step 1 of 2: Glutamate 5-kinase, gene proB (P9301_08491), UniProt A3PCJ7, EC 2.7.2.11
  L-glutamate + ATP = L-glutamyl 5-phosphate + ADP [RHEA:14877]
  Location: Cytoplasm
  Evidence for the pathway: by sequence model
Step 2 of 2: Gamma-glutamyl phosphate reductase, gene proA (P9301_06161), UniProt A3PBW4, EC 1.2.1.41
  L-glutamate 5-semialdehyde + phosphate + NADP(+) = L-glutamyl 5-phosphate + NADPH + H(+) [RHEA:19541]
  Location: Cytoplasm
  Evidence for the pathway: by sequence model

Pathway: L-proline biosynthesis (amino-acid biosynthesis) in Prochlorococcus marinus (strain MIT 9301).
